Pathway figure: TetR family transcriptional regulator, SP_2854 can affect the butenyl-spinosyn biosynthesis by regulating glucose metabolism in Saccharopolyspora pogona
Paper: A TetR family transcriptional regulator, SP_2854 can affect the butenyl-spinosyn biosynthesis by regulating glucose metabolism in Saccharopolyspora pogona. Jie Rang, et al. Microb Cell Fact. 2022;21:83. PMC9107242, F5

Caption: Comparison of the abundance of intracellular metabolites in the S. pogona::SP_2854 mutant (purple) and wild-type S. pogona (pink) related to the glycolysis pathway and TCA cycle (mean values from four biological replicates)
